Organism: Homo sapiens
Source: CORUM
Cell line: HEK293T cells
Purification: coimmunoprecipitation
Reference: PMID 28959025

Subunits (2):
- GHSR (growth hormone secretagogue receptor): Growth hormone secretagogue receptor type 1
- MRAP2 (melanocortin 2 receptor accessory protein 2): Melanocortin-2 receptor accessory protein 2

Complex: GHSR1a-MRAP2 complex
MRAP2 potentiates ghrelin-stimulated GHSR1a signaling. Ghrelin fails to stimulate food intake in MRAP2 KO mice. In addition to being a regulator of satiety sensing through the modulation of MC4R and PKR1 activity, MRAP2 promotes hunger sensing by potentiating ghrelin signaling (PMID: 28959025). GHSR is alternatively spliced, the splice variant in this complex is variant 1a.
Functions: G protein-coupled receptor signaling pathway; regulation of appetite; response to starvation; energy homeostasis
Disease: The melanocortin receptor accessory protein 2 (MRAP2) is a single transmembrane protein that plays an important role in the control of energy homeostasis since the deletion of MRAP2 in mice causes severe obesity. Mutations in MRAP2 have also been identified in obese humans (PMID: 28959025).
